Organism: Helicobacter hepaticus (strain ATCC 51449 / 3B1)

Sub-pathway: L-isoleucine from 2-oxobutanoate
Step 2 of 4: Ketol-acid reductoisomerase (NADP(+)), gene ilvC (HH_1204), UniProt Q7VGW6, EC 1.1.1.86
  (2R)-2,3-dihydroxy-3-methylbutanoate + NADP(+) = (2S)-2-acetolactate + NADPH + H(+) [RHEA:22068]
  (2R,3R)-2,3-dihydroxy-3-methylpentanoate + NADP(+) = (S)-2-ethyl-2-hydroxy-3-oxobutanoate + NADPH + H(+) [RHEA:13493]
  Cofactors: Mg(2+)
  Function: Involved in the biosynthesis of branched-chain amino acids (BCAA). Catalyzes an alkyl-migration followed by a ketol-acid reduction of (S)-2-acetolactate (S2AL) to yield (R)-2,3-dihydroxy-isovalerate. In the isomerase reaction, S2AL is rearranged via a Mg-dependent methyl migration to produce 3-hydroxy-3-methyl-2-ketobutyrate (HMKB). In the reductase reaction, this 2-ketoacid undergoes a metal-dependent reduction by NADPH to yield (R)-2,3-dihydroxy-isovalerate.
  Evidence for the pathway: by sequence model
Step 3 of 4: Dihydroxy-acid dehydratase, gene ilvD (HH_0850), UniProt Q7VHW3, EC 4.2.1.9
  (2R)-2,3-dihydroxy-3-methylbutanoate => 3-methyl-2-oxobutanoate + H2O [RHEA:24809]
  (2R,3R)-2,3-dihydroxy-3-methylpentanoate => (S)-3-methyl-2-oxopentanoate + H2O [RHEA:27694]
  Cofactors: [2Fe-2S] cluster, Mg(2+)
  Evidence for the pathway: by sequence model

Pathway: L-isoleucine biosynthesis (amino-acid biosynthesis) in Helicobacter hepaticus (strain ATCC 51449 / 3B1).
